Pathway figure: Anaerobic metabolic pathways of glucose and xylose in B
Paper: Evolution of D-lactate dehydrogenase activity from glycerol dehydrogenase and its utility for D-lactate production from lignocellulose. Qingzhao Wang, et al. Proc Natl Acad Sci U S A. 2011 Nov 22;108(47):18920-18925. PMC3223474, F1

Caption: Anaerobic metabolic pathways of glucose and xylose in B. coagulans strain P4-102B. Thickness of the arrow indicates glucose or xylose flux to L-lactate (broken line) as the preferred route during anaerobic growth of wild type and to D-lactate in strain QZ19 constructed in this study. Broken arrows (L-LDH and ALS) represent mutations in the two pathways introduced in this study. Xylose fermentation pathway in lactic acid bacteria, such as L. lactis utilizing phosphoketolase pathway resulting in an equimolar lactate and acetate is also presented for comparison. See Patel, et al. for details on pentose fermentation by B. coagulans and L. lactis ().
